chalcone isomerase
EC 5.5.1.6
Class: Isomerases > Intramolecular lyases > Intramolecular lyases (only sub-subclass identified to date)
Systematic name: flavanone lyase (ring-opening)
Also called: chalcone-flavanone isomerase; flavanone lyase (decyclizing)

## Reaction
* a chalcone = a flavanone

## Reactions in KEGG
* Naringenin <=> Naringenin chalcone (R02446)
* Flavanone <=> 2'-Hydroxychalcone (R02898)
* Isoliquiritigenin <=> Liquiritigenin (R06556)
* Chalcone <=> Flavanone (R07344)
* Pinocembrin chalcone <=> Pinocembrin (R07990)
* Butein <=> Butin (R07995)

## Substrates
* chalcone

## Products
* flavanone

## Pathways
* Flavonoid biosynthesis (map00941)
* Metabolic pathways (map01100)
* Biosynthesis of secondary metabolites (map01110)

## Orthologs
* chalcone isomerase (K01859): Arabidopsis TT5, CHIL, AT5G66220

## History
* EC 5.5.1.6 created 1972

## References
* Moustafa E and Wong E. Purification and properties of chalcone-flavanone isomerase from soya bean seed. Phytochemistry 6:625-632 (1967)
